A KEGG ortholog group

[Reactions catalysed]
- N-Hydroxycadaverine + Succinyl-CoA <=> N1-Hydroxy-N1-succinylcadaverine + CoA (R13599)
- N-Hydroxycadaverine + Acetyl-CoA <=> N-Hydroxy-N-acetylcadaverine + CoA (R13600)

[Pathways]
- Biosynthesis of various siderophores (map00975)
- Metabolic pathways (map01100)
- Biosynthesis of secondary metabolites (map01110)

[Modules]
- Deferoxamine biosynthesis, lysine => deferoxamine E/B (M01053)

Name of this ortholog: hydroxycadaverine acyltransferase
KEGG ortholog K28683
Symbol: desC
EC: 2.3.1.-

[Cross-references]
- COG: COG1670

[References]
- Ronan JL et al. Desferrioxamine biosynthesis: diverse hydroxamate assembly by substrate-tolerant  acyl transferase DesC. Philos Trans R Soc Lond B Biol Sci 373 (2018) doi:10.1098/rstb.2017.0068
- Kadi N et al. Bisucaberin biosynthesis: an adenylating domain of the BibC multi-enzyme catalyzes cyclodimerization of N-hydroxy-N-succinylcadaverine. Chem Commun (Camb) 5119-21 (2008) PMID:18956041
